FLRT3 (Homo sapiens): relations recorded in Comparative Toxicogenomics Database
Pathway Commons computed the links between genes from records about chemicals. Many just mean that two genes share a chemical or a treatment in the cited papers.

FLRT3 has its expression controlled by BMP4 [PMID 34480604]; EGF [PMID 34480604]; FGF1 [PMID 34480604]; FGF2 [PMID 34480604]; FGF9 [PMID 34480604]; HGF [PMID 34480604]; INHBA [PMID 34480604]; PPARA [PMID 19710929]; TGFB1 [PMID 30165855]; WNT3A [PMID 34480604].
FLRT3 has its state changed by SLC10A1 [PMID 27129696, 32209977].
FLRT3 is affected by 17beta-estradiol [PMID 30165855]; 2,3,7,8-tetrachlorodibenzodioxine [PMID 19933214, 21632981, 32109520, 33387578]; 2-methylcholine [PMID 21179406]; 4,4'-sulfonyldiphenol [PMID 31601247]; Arsenic Trioxide [PMID 27829220]; CGP 52608 [PMID 28238834]; CHIR 99021 [PMID 34480604]; L-ascorbic acid [PMID 34480604]; L-ascorbic acid 2-phosphate [PMID 34480604]; Lactic Acid [PMID 30851411]; N(alpha)-methyl-L-tryptophan [PMID 31054353]; Selenium [PMID 19244175]; Vitamin E [PMID 19244175]; XAV939 [PMID 34480604]; acrolein [PMID 32699268]; aflatoxin B1 [PMID 20106945, 21641981, 27153756]; all-trans-retinoic acid [PMID 20488242, 21934132, 33167477]; alpha-pinene [PMID 32699268]; amphotericin B [PMID 28534445]; antimycin A [PMID 33512557]; arotinoid acid [PMID 34480604]; benzo[a]pyrene [PMID 21569818, 21714911, 22228805, 22316170, 27901495, 35870112]; benzo[a]pyrene diol epoxide I [PMID 20382639]; cadmium atom [PMID 35301059]; calcitriol [PMID 16002434].
FLRT3 is affected by cisplatin [PMID 27392435]; cocaine [PMID 18000554]; copper(II) sulfate [PMID 19549813]; cortisol [PMID 34480604]; crocidolite asbestos [PMID 25757056]; cyclosporin A [PMID 20106945, 25562108, 27989131]; dioxygen [PMID 24236059]; fluorescein 5-isothiocyanate; formaldehyde [PMID 20655997]; gallic acid [PMID 34408198]; hydrogen peroxide [PMID 20044591]; iron dichloride [PMID 35984750]; ivermectin [PMID 32959892]; menadione [PMID 20044591]; methylisothiazolinone [PMID 31629900]; methylmercury chloride [PMID 28001369]; niclosamide [PMID 31398420, 36318118]; ozone [PMID 32699268]; paracetamol [PMID 21420995]; pirinixic acid [PMID 19710929]; quercetin [PMID 21632981]; rotenone [PMID 19013527, 29955902]; silicon dioxide [PMID 23806026]; sodium arsenite [PMID 28595984, 29361514, 34032870]; sunitinib [PMID 31533062].
FLRT3 is affected by temozolomide [PMID 31758290]; titanium dioxide [PMID 19695317]; trichostatin A [PMID 24935251]; valproic acid [PMID 23179753, 24935251]; volatile organic compound [PMID 32699268].
FLRT3 is in a complex with RORA.